The mitochondrial pathway to apoptosis
Cell death and the mitochondria: therapeutic targeting of the BCL-2 family-driven pathway. M J Roy, et al. Br J Pharmacol. 2014 Apr;171(8):1973-1987. PMC3976616, Figure 1

The mitochondrial pathway to apoptosis. Apoptosis (programmed cell death) via the mitochondrial or ‘intrinsic’ pathway is regulated by finely balanced interactions between members of the BCL-2 family of proteins. (A) In healthy cells, pro-survival BCL-2 proteins act as guardians of mitochondrial integrity to restrain the effector molecules BAX and BAK, either by sequestering them in heterodimeric complexes or preventing their activation by certain initiator BH3-only proteins (A and B). In response to apoptotic stimuli, BH3-only proteins become up-regulated or activated and overwhelm the pro-survival proteins. This allows for BAX/BAK activation by certain BH3-only proteins and relieves BAX/BAK restraint by pro-survival proteins. Following a series of conformational changes in BAK/BAX, they oligomerize on the outer-mitochondrial membrane, leading to an irreversible step known as MOMP (C). When this occurs, cytochrome c is released into the cytosol (with other apoptotic factors) and together with Apaf-1 forms a structure known as the apoptosome that activates a cascade of proteolytic caspases which demolish the cell, leading to its death.

Automatic matches of the figure's words to Homo sapiens gene names (unchecked): BAK1, APAF1, BAX
